PRRC2A
Organism: Homo sapiens
Identifier: P48634
Protein name: Translational regulator PRRC2A

Regulation collected from pathway and interaction resources:
- CDK2 (Cyclin-dependent kinase 2) acts on PRRC2A [HPRD, NetworKIN, PhosphoSite, iPTMnet; PMID 17570479]
- Signalling regulators without a cited paper, each acts on PRRC2A: MAPK1 [iPTMnet]
- Small molecules without a cited paper, each acts on PRRC2A: 60750 [CancerDrugsDB]
- Phosphorylation at Thr1353 by CDK2 [HPRD, PhosphoSite]
- Binding partners, no direction known: ATN1 [HPRD, SPIKE; PMID 16713569]; ATXN1 [HPRD, Lit-BM-17, SPIKE; PMID 16713569]; C1QBP [HPRD, SPIKE; PMID 14667819, 16713569]; CCR10 [HPRD, SPIKE; PMID 14667819, 16713569]; CPSF1 [HPRD, SPIKE; PMID 14667819, 16713569]; DDX20 [HPRD, SPIKE; PMID 14667819, 16713569]; EIF3E [HPRD, SPIKE; PMID 14667819, 16713569]; EPRS1 [HPRD, SPIKE; PMID 14667819, 16713569]; FGA [HPRD, SPIKE; PMID 14667819, 16713569]; GANAB [HPRD, SPIKE; PMID 14667819, 16713569]; GRB2 [HPRD, Lit-BM-17, SPIKE; PMID 14667819, 21988832, 16713569]; HNRNPA1 [HPRD, SPIKE; PMID 14667819, 16713569]; HNRNPM [HPRD, SPIKE; PMID 14667819, 16713569]; IFT88 [HPRD, SPIKE; PMID 14667819, 16713569]; IMMT [HPRD, SPIKE; PMID 14667819, 16713569]; MAD2L2 [HPRD, SPIKE; PMID 14667819, 16713569]; MAN2C1 [HPRD, SPIKE; PMID 14667819, 16713569]; P4HA2 [HPRD, SPIKE; PMID 14667819, 16713569]; PRMT2 [HPRD, SPIKE; PMID 14667819, 16713569]; PSMA3 [HPRD, SPIKE; PMID 14667819, 16713569]; QARS1 [HPRD, SPIKE; PMID 14667819, 16713569]; RERE [HPRD, SPIKE; PMID 16713569]; SSR3 [HPRD, SPIKE; PMID 14667819, 16713569]; UBAP2L [HPRD, SPIKE; PMID 14667819, 16713569]

Intercellular roles and location: intracellular